Pathways and genes involved in the conversion of hexoses into lactate and the conversion of these substrates into n-caproate via the reverse Beta-oxidation (rBOX) pathway
The Isolate Caproiciproducens sp. 7D4C2 Produces n-Caproate at Mildly Acidic Conditions From Hexoses: Genome and rBOX Comparison With Related Strains and Chain-Elongating Bacteria. Sofia Esquivel-Elizondo, et al. Front Microbiol. 2020;11:594524. PMC7873966, F1

Pathways and genes involved in the conversion of hexoses into lactate and the conversion of these substrates into n-caproate via the reverse β-oxidation (rBOX) pathway. The first cycle of the rBOX pathway involves the conversion of the acetate produced by one acetyl-CoA molecule into n-butyrate. The second cycle involves the conversion of this n-butyrate into n-caproate via the butyryl-CoA produced in the first cycle and an acetyl-CoA molecule. The genes that code for the enzymes catalyzing the production of lactate and its conversion into pyruvate and each reaction of the rBOX pathway are shown for each reaction. rBOX genes: thl, thiolase (acetyl-CoA C-acetyltransferase); hbd, 3-hydroxybutyryl-CoA dehydrogenase; crt, crotonase (3-hydroxybutyryl-CoA dehydratase); acdh, Acyl-CoA dehydrogenase; etf, Electron transport flavoprotein; act, acetate-CoA transferase. Lactate production gene: ldh, L-ldh, L-lactate dehydrogenase. Lactate consumption genes: larA, lactate racemase; D-ldh: D-lactate dehydrogenase.
